# SLC42 family of Rhesus glycoprotein ammonium transporters
Class: transporter

Members:
Ammonium transporter Rh type A: RHAG (Rh associated glycoprotein)
Ammonium transporter Rh type B: RHBG (Rh family B glycoprotein)
Ammonium transporter Rh type C: RHCG (Rh family C glycoprotein)